MNXR188876: Thioesterification of succinyl coa for release into cytosol

Reaction: succinyl-CoA (MNXM1104774) + H2O (WATER) = H(+) (MNXM1) + succinate (MNXM25) + CoA (MNXM727276)
Mass and charge balanced.
Compounds:
- succinyl-CoA (MNXM1104774; chebi:57292), C25H35N7O19P3S, charge -5, SMILES CC(C)(COP(=O)([O-])OP(=O)([O-])OC[C@H]1O[C@@H](N2C=NC3=C2N=CN=C3N)[C@H](O)[C@@H]1OP(=O)([O-])[O-])[C@@H](O)C(=O)NCCC(=O)NCCSC(=O)CCC(=O)[O-]
- H2O (WATER; mnx:WATER), H2O, charge 0, SMILES [H]O[H]
- H(+) (MNXM1; mnx:PROTON), H, charge 1, SMILES [H+]
- succinate (MNXM25; chebi:30031), C4H4O4, charge -2, SMILES O=C([O-])CCC(=O)[O-]
- CoA (MNXM727276; chebi:57287), C21H32N7O16P3S, charge -4, SMILES CC(C)(COP(=O)([O-])OP(=O)([O-])OC[C@H]1O[C@@H](N2C=NC3=C2N=CN=C3N)[C@H](O)[C@@H]1OP(=O)([O-])[O-])[C@@H](O)C(=O)NCCC(=O)NCCS
EC numbers: 3.1.2.2 (palmitoyl-CoA hydrolase); 3.1.2.3 (succinyl-CoA hydrolase); 6.2.1.4 (succinate--CoA ligase (GDP-forming))

The same reaction in each source database:
- BiGG SUCCOAPET (Thioesterification of succinyl coa for release into cytosol): Coenzyme A + H+ + Succinate = H2O H2O + Succinyl-CoA
- KEGG R00407 (succinyl-CoA hydrolase): Succinyl-CoA + H2O <=> CoA + Succinate
- MetaCyc SUCCINYL-COA-HYDROLASE-RXN: succinyl-CoA + H2O => H+ + succinate + coenzyme A
- Rhea 11516: succinyl-CoA + H2O = succinate + CoA + H(+)
- SABIO-RK 261: H2O + Succinyl-CoA = Coenzyme A + Succinate
- ModelSEED rxn00287 (Succinyl-CoA hydrolase; R00407; succinyl coenzyme A deacylase; succinyl coenzyme A hydrolase; succinyl-CoA acylase; succinyl-CoA hydrolase): H2O + Succinyl-CoA = CoA + Succinate + H+
- ModelSEED rxn27252 (succinyl-CoA acylase; SUCCINYL-COA-HYDROLASE-RXN.x; Succinyl-CoA hydrolase; succinyl coenzyme A deacylase; succinyl coenzyme A hydrolase; succinyl-CoA hydrolase): H2O + Succinyl-CoA = CoA + Succinate + H+
- ModelSEED rxn32107 (Succinyl-CoA hydrolase; rxn1549_v; succinyl coenzyme A deacylase; succinyl coenzyme A hydrolase; succinyl-CoA acylase; succinyl-CoA hydrolase): H2O + Succinyl-CoA = CoA + Succinate + H+
- ModelSEED rxn32154 (Succinyl-CoA hydrolase; rxn1549_g; succinyl coenzyme A deacylase; succinyl coenzyme A hydrolase; succinyl-CoA acylase; succinyl-CoA hydrolase): H2O + Succinyl-CoA = CoA + Succinate + H+
- VMH SUCCOAPET: Water + Succinyl-CoA => h + Coenzyme A + Succinate
